# hsa-miR-136-5p

Organism: Homo sapiens
Source: DIANA-TarBase

Experimentally supported targets (175):
ACAP2, MYO1C, DDB1, RCOR1, EMP1, GOLGB1, EIF2AK1, SEC23IP, MIB1, CCNI, SYT7, HNRNPH3, AKAP8, PLEC, ABI3BP, MAP4, UAP1, TSLIG3A, DNAJA1, CHD4, EPB41, SHOC2, MYADM, TUSC3, HSPA5,
ADNP, SH3BP2, ABI2, EEF2K, PPT1, HSP90AA1, UBE2Q1, CEMIP, EXT1, MAPK1, HAPSTR1, GSPT1, LARP1, HERC1, WDR19, CHD3, ZNF83, TMEM123, RAC1, STX17, CCDC180, SH3RF1, TRAM1, XRRA1, FRMD6,
TMEM223, BAG6, FOXJ2, MAPRE2, ABL2, PSAT1, HECTD1, ETS1, PLXNC1, HNRNPD, SIX4, ENTPD7, STAG2, ZNF217, UGGT1, RNF139, DKK1, RIPK2, HNRNPAB, KMT2A, FUBP1, LGALS8, APOH, IGF2BP1, DST,
TRRAP, GTF2H3, ERC1, RNASEL, TSLIG2, YTHDF3, TMEM131, ITSN2, HSPA13, MPP2, KMT2C, CAND1, ZFP36L1, POLA2, ABCF2, ZNF281, MTHFD2, ARHGEF10L, BLTP3A, ARFGEF3, IRF2, SENP6, IER3IP1, CDC42BPB, CALM2,
RING1, PRMT7, NID2, TNPO1, ZBTB38, CAMK2N1, FSTL1, NHLRC3, NFYB, CREB3L2, STX12, AMMECR1L, IER3, TNC, NUDT3, PPP2R5B, RRBP1, ABT1, SASH1, PTPN3, YAP1, UBE2R2, ACAD9, RNF41, IFI16,
BDP1, TCP1, OSBP, ARFGEF2, BRWD1, PRELID3B, EIF4G2, KDM6B, DRAM1, DUSP19, CNOT4, MSL2, H2AZ2, TRIM39, ABCC5, FOS, NBEA, ARCN1, KPNB1, FOXP1, P4HB, MAP3K11, ZNF451, FAM120A, UBN2,
SNRPF, RASAL2, NOL4, CD59, THBS1, COL15A1, TNFAIP3, EIF4G3, HIVEP1, CASP7, RIN3, ATP6V1A, CAV1, RAB9A, DHX15, TRIO, TRIM44, GRSF1, DCUN1D4, APBB1, CLPS, IGFBP4, MRFAP1, TRAF2, MFHAS1
